# (Gal)1 (Man)2 (P)2
KEGG glycan G07249

Properties:
Mass: 664.4
Composition: (Gal)1 (Man)2 (P)2

Cross-references:
CCSD
GlyTouCan: G41445DP
JCGGDB: JCGG-STR024965
